Pathway: sulfatase oxidation
Organism: Streptomyces coelicolor (strain ATCC BAA-471 / A3(2) / M145)

Class: Protein modification

Member: Formylglycine-generating enzyme, gene SCO7548, UniProt Q9F3C7, EC 1.8.3.7
  L-cysteinyl-[sulfatase] + 2 a thiol + O2 = an organic disulfide + 3-oxo-L-alanyl-[sulfatase] + hydrogen sulfide + H2O + H(+) [RHEA:51152] PMID:25931126
  Cofactors: Cu(2+)
  Function: Oxidase that catalyzes the conversion of cysteine to 3-oxoalanine on target proteins. 3-oxoalanine modification, which is also named formylglycine (fGly), occurs in the maturation of arylsulfatases and some alkaline phosphatases that use the hydrated form of 3-oxoalanine as a catalytic nucleophile.
  Evidence for the pathway: experimental (PMID:18390551, PMID:25931126)
